Enho-mouse-energy
GO-CAM causal activity model. Organism: Mus musculus.
Gene products: Enho, Scd1, Srebf1

Activities:
1. hormone activity, enabled by Enho [PMID 22318315]
   part of: biological_process [PMID 22318315]; biological_process [PMID 22318315]; biological_process [PMID 22318315]
2. protein serine/threonine kinase activity
   input: AKT kinase (in taxon Mus musculus) [PMID 22318315]
   part of: peptidyl-serine phosphorylation (part of protein phosphorylation (part of insulin receptor signaling pathway; input AKT kinase (in taxon Mus musculus))) [PMID 22318315]
3. biological process
   negatively regulates (-) lipid biosynthetic process [PMID 22318315]
4. biological process
   negatively regulates (-) step 7 (insulin receptor signaling pathway) [PMID 22318315]
5. biological process
   negatively regulates (-) step 6 (insulin secretion) [PMID 22318315]
6. insulin secretion
   is causally upstream of step 7 (insulin receptor signaling pathway) [PMID 22318315]
7. insulin receptor signaling pathway
   part of: glucose homeostasis [PMID 22318315]
   positively regulates (+) step 8 (Srebf1 RNA polymerase II cis-regulatory region sequence-specific DNA binding) [PMID 22318315]
8. RNA polymerase II cis-regulatory region sequence-specific DNA binding, enabled by Srebf1 [PMID 16443825]
   is causally upstream of, positive effect (+) step 9 (Scd1 stearoyl-CoA 9-desaturase activity) [PMID 22318315]
9. stearoyl-CoA 9-desaturase activity, enabled by Scd1 [PMID 16443825]
   part of: lipid biosynthetic process [PMID 22318315]
Other statements:
- peptidyl-threonine phosphorylation (part of protein phosphorylation (part of insulin receptor signaling pathway; input AKT kinase (in taxon Mus musculus)); part of protein serine/threonine kinase activity (input AKT kinase (in taxon Mus musculus))) [PMID 22318315]